Reaction: H(+) (MNXM1) + ADP (MNXM40333) + Adenosine 5-O-(3-thiodiphophate) (MNXM735490) = AMP (MNXM728294) + adenosine 5'-[gamma-thio]triphosphate (MNXM735488)
Mass and charge balanced.
Compounds:
- H(+) (MNXM1; mnx:PROTON), H, charge 1, SMILES [H+]
- ADP (MNXM40333; chebi:456216), C10H12N5O10P2, charge -3, SMILES NC1=NC=NC2=C1N=CN2[C@@H]1O[C@H](COP(=O)([O-])OP(=O)([O-])[O-])[C@@H](O)[C@H]1O
- Adenosine 5-O-(3-thiodiphophate) (MNXM735490; keggC:C13743), C10H15N5O9P2S, charge 0, SMILES NC1=C2N=CN([C@@H]3O[C@H](COP(=O)(O)OP(=O)(O)S)[C@@H](O)[C@H]3O)C2=NC=N1
- AMP (MNXM728294; chebi:456215), C10H12N5O7P, charge -2, SMILES NC1=NC=NC2=C1N=CN2[C@@H]1O[C@H](COP(=O)([O-])[O-])[C@@H](O)[C@H]1O
- adenosine 5'-[gamma-thio]triphosphate (MNXM735488; chebi:27575), C10H16N5O12P3S, charge 0, SMILES NC1=NC=NC2=C1N=CN2[C@@H]1O[C@H](COP(=O)(O)OP(=O)(O)OP(O)(O)=S)[C@@H](O)[C@H]1O

The same reaction in each source database:
- SABIO-RK: AMP + Adenosine 5-O-(3-thiotriphosphate) = ADP + Adenosine 5-O-(3-thiodiphosphate)

Names: adenylate kinase
EC numbers: 2.7.4.3 (adenylate kinase)
Source identifiers: SABIO-RK 12457
MetaNetX MNXR144374
